Heptopargil
KEGG compound C19134

[Properties]
  Formula: C13H19NO
  Exact mass: 205.1467
  Mol weight: 205.2961

[Classification]
  Pesticides > Obsolete pesticides > Plant growth regulators > Others

[Cross-references]
  CAS: 73886-28-9
  PubChem: 124489806
  ChEBI: 82254
